A pathway curated in 1 organisms.

Members:
- 2-deoxy-scyllo-inosose synthase (EC 4.2.3.124), 1 protein: D-glucose 6-phosphate = 2-deoxy-L-scyllo-inosose + phosphate
- L-glutamine:2-deoxy-scyllo-inosose aminotransferase (EC 2.6.1.100, 2.6.1.101), 1 protein: 2-deoxy-L-scyllo-inosose + L-glutamine = 2-deoxy-scyllo-inosamine + 2-oxoglutaramate; 3-amino-2,3-dideoxy-scyllo-inosose + L-glutamine = 2-deoxystreptamine + 2-oxoglutaramate
- 2-deoxy-scyllo-inosamine dehydrogenase (EC 1.1.1.329), 1 protein: 2-deoxy-scyllo-inosamine + NADP(+) = 3-amino-2,3-dideoxy-scyllo-inosose + NADPH + H(+); 2-deoxy-scyllo-inosamine + NAD(+) = 3-amino-2,3-dideoxy-scyllo-inosose + NADH + H(+)
- Putative L-glutamine:3-amino-2,3-dideoxy-scyllo-inosose aminotransferase (EC 2.6.1.101), 1 protein: 3-amino-2,3-dideoxy-scyllo-inosose + L-glutamine = 2-deoxystreptamine + 2-oxoglutaramate
- nebramycin 5' synthase (EC 6.1.2.2), 1 protein: tobramycin + carbamoyl phosphate + ATP + H2O = nebramycin 5' + AMP + phosphate + diphosphate + H(+); kanamycin A + carbamoyl phosphate + ATP + H2O = 6''-O-carbamoylkanamycin A + AMP + phosphate + diphosphate + H(+); carbamoyl phosphate + ATP + H2O = carbamoyl adenylate + phosphate + diphosphate; tobramycin + carbamoyl adenylate = nebramycin 5' + AMP + H(+); carbamoyl adenylate + kanamycin A = 6''-O-carbamoylkanamycin A + AMP + H(+)

Pathway: tobramycin biosynthesis (antibiotic biosynthesis).
